Organism: Homo sapiens
Category: Drug Action

Compounds and other labels in the diagram:
Physostigmine

Pathway: Physostigmine Drug Metabolism Action Pathway (PW145079)